RHEA:88571: agmatine + acetyl-CoA = N-acetylagmatine + CoA + H(+)

Left side:
- agmatine [agmatinium(2+)]: CHEBI:58145; formula C5H16N4, charge 2; SMILES NC(=[NH2+])NCCCC[NH3+]
- acetyl-CoA [acetyl-CoA(4−)]: CHEBI:57288; formula C23H34N7O17P3S, charge -4; SMILES CC(=O)SCCNC(=O)CCNC(=O)[C@H](O)C(C)(C)COP(=O)([O-])OP(=O)([O-])OC[C@H]1O[C@@H](n2cnc3c(N)ncnc32)[C@H](O)[C@@H]1OP(=O)([O-])[O-]
Right side:
- N-acetylagmatine [N-acetylagmatine(1+)]: CHEBI:746943; formula C7H17N4O, charge 1
- CoA [coenzyme A(4−)]: CHEBI:57287; formula C21H32N7O16P3S, charge -4; SMILES CC(C)(COP(=O)([O-])OP(=O)([O-])OC[C@H]1O[C@@H](n2cnc3c(N)ncnc32)[C@H](O)[C@@H]1OP(=O)([O-])[O-])[C@@H](O)C(=O)NCCC(=O)NCCS
- H(+) [hydron]: CHEBI:15378; formula H, charge 1; SMILES [H+]
Status: approved, chemically balanced.

Enzymes curated in Swiss-Prot (1 proteins, 1 organisms):
- Drosophila melanogaster (Fruit fly): AgmNAT, Agmatine N-acetyltransferase (Q9W469; physiological direction left-to-right; experimental; PMID:29044148)

Literature: PMID:29044148
